MNXR165081: 1.14.11.M27

Reaction: 2-oxoglutarate + DIMBOA beta-D-glucoside + O2 = CO2 + succinate + TRIMBOA-beta-D-glucoside
Mass and charge balanced.
Compounds:
- 2-oxoglutarate (MNXM1368744; chebi:16810), C5H4O5, charge -2, SMILES O=C([O-])CCC(=O)C(=O)[O-]
- DIMBOA beta-D-glucoside (MNXM7309; chebi:37573), C15H19NO10, charge 0, SMILES COC1=CC2=C(C=C1)N(O)C(=O)[C@@H](O[C@@H]1O[C@H](CO)[C@@H](O)[C@H](O)[C@H]1O)O2
- O2 (MNXM735438; chebi:15379), O2, charge 0, SMILES O=O
- CO2 (MNXM13; chebi:16526), CO2, charge 0, SMILES O=C=O
- succinate (MNXM25; chebi:30031), C4H4O4, charge -2, SMILES O=C([O-])CCC(=O)[O-]
- TRIMBOA-beta-D-glucoside (MNXM819478; metacycM:CPD-22323), C15H19NO11, charge 0, SMILES COC1=C2OC(O[C@@H]3O[C@H](CO)[C@@H](O)[C@H](O)[C@H]3O)C(=O)N(O)C2=CC=C1O
EC numbers: 1.14.11.M27

The same reaction in each source database:
- MetaCyc RXN-20783 (1.14.11.M27): DIMBOA-beta-D-glucoside + 2-oxoglutarate + dioxygen => TRIMBOA-beta-D-glucoside + succinate + CO2
